UMP biosynthesis via de novo pathway in Lactococcus lactis subsp. lactis (strain IL1403) (Streptococcus lactis)

Class: Pyrimidine metabolism

Member: Dihydroorotate dehydrogenase A (fumarate), gene pyrDA (LL1552), UniProt Q9CFC9, EC 1.3.98.1
  (S)-dihydroorotate + fumarate = orotate + succinate [RHEA:30059]
  Cofactors: FMN
  Location: Cytoplasm
  Function: Catalyzes the conversion of dihydroorotate to orotate with fumarate as the electron acceptor.

Sub-pathway: (S)-dihydroorotate from bicarbonate
Step 1 of 3: Carbamoyl phosphate synthase small chain, gene carA (LL1601), UniProt Q9CF80, EC 6.3.5.5
  hydrogencarbonate + L-glutamine + 2 ATP + H2O = carbamoyl phosphate + L-glutamate + 2 ADP + phosphate + 2 H(+) [RHEA:18633]
  L-glutamine + H2O = L-glutamate + NH4(+) [RHEA:15889]
  Evidence for the pathway: by sequence model
Step 1 of 3: Carbamoyl phosphate synthase large chain, gene carB (LL1363), UniProt Q9CFV2, EC 6.3.4.16, 6.3.5.5
  hydrogencarbonate + L-glutamine + 2 ATP + H2O = carbamoyl phosphate + L-glutamate + 2 ADP + phosphate + 2 H(+) [RHEA:18633]
  hydrogencarbonate + NH4(+) + 2 ATP = carbamoyl phosphate + 2 ADP + phosphate + 2 H(+) [RHEA:18029]
  Cofactors: Mg(2+), Mn(2+)
  Function: Large subunit of the glutamine-dependent carbamoyl phosphate synthetase (CPSase). CPSase catalyzes the formation of carbamoyl phosphate from the ammonia moiety of glutamine, carbonate, and phosphate donated by ATP, constituting the first step of 2 biosynthetic pathways, one leading to arginine and/or urea and the other to pyrimidine nucleotides. The large subunit (synthetase) binds the substrates ammonia (free or transferred from glutamine from the small subunit), hydrogencarbonate and ATP and carries out an ATP-coupled ligase reaction, activating hydrogencarbonate by forming carboxy phosphate which reacts with ammonia to form carbamoyl phosphate.
  Evidence for the pathway: by sequence model
Step 2 of 3: Aspartate carbamoyltransferase catalytic subunit, gene pyrB (LL1602), UniProt Q9CF79, EC 2.1.3.2
  carbamoyl phosphate + L-aspartate = N-carbamoyl-L-aspartate + phosphate + H(+) [RHEA:20013]
  Evidence for the pathway: by sequence model
Step 3 of 3: Dihydroorotase, gene pyrC (LL1069), UniProt Q9CGM7, EC 3.5.2.3
  (S)-dihydroorotate + H2O = N-carbamoyl-L-aspartate + H(+) [RHEA:24296]
  Cofactors: Zn(2+)
  Function: Catalyzes the reversible cyclization of carbamoyl aspartate to dihydroorotate.
  Evidence for the pathway: by sequence model

Sub-pathway: orotate from (S)-dihydroorotate (NAD(+) route)
Step 1 of 1: Dihydroorotate dehydrogenase B (NAD(+)), catalytic subunit, gene pyrDB (LL1346), UniProt Q9CFW8, EC 1.3.1.14
  (S)-dihydroorotate + NAD(+) = orotate + NADH + H(+) [RHEA:13513]
  Cofactors: FMN
  Location: Cytoplasm
  Function: Catalyzes the conversion of dihydroorotate to orotate with NAD(+) as electron acceptor.
Step 1 of 1: Dihydroorotate dehydrogenase B (NAD(+)), electron transfer subunit, gene pyrK (LL1347), UniProt Q9CFW7
  Cofactors: [2Fe-2S] cluster, FAD
  Function: Responsible for channeling the electrons from the oxidation of dihydroorotate from the FMN redox center in the PyrD type B subunit to the ultimate electron acceptor NAD(+).
  Evidence for the pathway: by sequence model

Sub-pathway: UMP from orotate
Step 1 of 2: Orotate phosphoribosyltransferase, gene pyrE (LL1068), UniProt Q9CGM8, EC 2.4.2.10
  orotidine 5'-phosphate + diphosphate = orotate + 5-phospho-alpha-D-ribose 1-diphosphate [RHEA:10380]
  Cofactors: Mg(2+)
  Evidence for the pathway: by sequence model
Step 2 of 2: Orotidine 5'-phosphate decarboxylase, gene pyrF (LL1345), UniProt Q9CFW9, EC 4.1.1.23
  orotidine 5'-phosphate + H(+) = UMP + CO2 [RHEA:11596]
  Evidence for the pathway: by sequence model
